SPATA2L
Organism: Homo sapiens
Identifier: Q8IUW3
Protein name: Spermatogenesis-associated protein 2-like protein

Regulation collected from pathway and interaction resources:
- Binding partners, no direction known: GRB2 [HINT, HuRI, IntAct; PMID 33961781, 32296183]

Intercellular roles and location: intracellular